dihydroxy-acid dehydratase
KEGG ortholog K01687
Symbol: ilvD
EC: 4.2.1.9

Reactions catalysed
- 2,3-Dihydroxy-3-methylbutanoate <=> 3-Methyl-2-oxobutanoic acid + H2O (R01209)
- (R)-2,3-Dihydroxy-3-methylbutanoate <=> 3-Methyl-2-oxobutanoic acid + H2O (R04441)
- (R)-2,3-Dihydroxy-3-methylpentanoate <=> (S)-3-Methyl-2-oxopentanoic acid + H2O (R05070)

Pathways
- Valine, leucine and isoleucine biosynthesis (map00290)
- Pantothenate and CoA biosynthesis (map00770)
- Metabolic pathways (map01100)
- Biosynthesis of secondary metabolites (map01110)
- 2-Oxocarboxylic acid metabolism (map01210)
- Biosynthesis of amino acids (map01230)

Modules
- Valine/isoleucine biosynthesis, pyruvate => valine / 2-oxobutanoate => isoleucine (M00019)
- Isoleucine biosynthesis, threonine => 2-oxobutanoate => isoleucine (M00570)

Functional classification
- Enzymes > 4. Lyases > 4.2  Carbon-oxygen lyases > 4.2.1  Hydro-lyases > 4.2.1.9  dihydroxy-acid dehydratase

Genes in model organisms
- Saccharomyces cerevisiae (budding yeast): ILV3
- Arabidopsis thaliana (thale cress): AT3G23940
- Escherichia coli K-12 MG1655: ilvD
- Bacillus subtilis subsp. subtilis 168: ilvD
- Schizosaccharomyces pombe (fission yeast): ilv3
- Oryza sativa japonica (Japanese rice): 4346318
- Mycobacterium tuberculosis H37Rv: ilvD
- Pseudomonas aeruginosa PAO1: ilvD
- Synechocystis sp. PCC 6803: ilvD

Cross-references
- COG: COG0129
- GO: 0004160

References
- Zhang C et al. Dihydroxyacid dehydratase is important for gametophyte development and disruption causes increased susceptibility to salinity stress in Arabidopsis. J Exp Bot 66:879-88 (2015) doi:10.1093/jxb/eru449
- Lawther RP et al. The complete nucleotide sequence of the ilvGMEDA operon of Escherichia coli K-12. Nucleic Acids Res 15:2137-55 (1987) PMID:3550695
